Cholic Acid
Mus musculus, Comparative Toxicogenomics Database, MeSH D019826

Cholic Acid results in increased expression of mRNA:
- Cyp2a4, Cyp2b10, Cyp2b13, Cyp2b9, Cyp4a10, Cyp4a14, Fmo3, Fmo4, Gsta2, Gsta4, Gstm2, Gstm3, Gstt2, Mgst3, Mt1, Papss2, Por, Nr0b2, Slc22a20, Slco1a4, Sult1a1, Sult1d1, Sult2a1 (PMID 17521389)
- Abcg5, Abcg8, Fabp6, Fgf15, Nfe2l2, Nqo1, Nr1i2, Slc51a, Slco1b2 (PMID 25582706)
- Abcb11, Abcb1a, Abcb1b, Abcc2 (PMID 11438506)
- Abcb4, Slc51b (PMID 22961653)
- Abca1 (PMID 15694933)
- Abcc3 (PMID 12971955)
- Nr0b2 (PMID 12072388)
- Sod3 (PMID 25496033)
- Tnf (PMID 27151938)

Cholic Acid results in increased expression of protein:
- Chek1, Fosl1, Hells, Il1rl1, Mcm3, Orm1, Orm2, Pik3r5, Prl2c3, Rif1, Slc2a1, Stmn1, Tfrc, Vegfa (PMID 20025956)
- Abcb11, Abcb1a, Abcb1b, Abcc2 (PMID 11438506)
- Ccnd1, Pcna (PMID 27151938)
- Map1lc3b, Sqstm1 (PMID 24189133)
- Lrp2 (PMID 15375181)

Cholic Acid results in decreased expression of mRNA:
- Cyp27a1, Slc10a2 (PMID 25582706)
- Slc10a1, Slco1a1 (PMID 11438506)
- Cyp7a1 (PMID 12072388)
- Cyp7b1 (PMID 20671298)
- Cyp8b1 (PMID 17521389)
- Pon1 (PMID 16269825)

Cholic Acid results in decreased expression of protein:
- Slc10a1, Slco1a1 (PMID 11438506)
- Cdkn1a (PMID 27151938)
- Pon1 (PMID 16269825)
- Rab7 (PMID 24189133)

Cholic Acid results in increased activity of protein:
- Mapk1, Mapk3 (PMID 27151938)
- Nr1h4 (PMID 15694933)

Cholic Acid results in increased phosphorylation of protein:
- Nfkbia (PMID 27151938)
- Nr1h4 (PMID 29968724)

Interactions in context:
- [NR1H4 protein mutant form inhibits the reaction [Cholic Acid results in increased phosphorylation of NR1H4 protein]] which results in decreased expression of ABCA8 mRNA (PMID 30996006)
- [NR1H4 protein mutant form inhibits the reaction [Cholic Acid results in increased phosphorylation of NR1H4 protein]] which results in decreased expression of ABCA9 mRNA (PMID 30996006)
- [Cholic Acid binds to and results in increased activity of NR1H4 protein] which results in increased expression of ABCB11 mRNA (PMID 22540009)
- epiallopregnanolone sulfate inhibits the reaction [Cholic Acid results in increased expression of ABCB11 mRNA] (PMID 22961653)
- [NR1H4 protein mutant form inhibits the reaction [Cholic Acid results in increased phosphorylation of NR1H4 protein]] which results in decreased expression of ABCB11 mRNA (PMID 30996006)
- ABCB4 affects the secretion of Cholic Acid (PMID 12967592)
- epiallopregnanolone sulfate inhibits the reaction [Cholic Acid results in increased expression of ABCB4 mRNA] (PMID 22961653)
- [NR1H4 protein mutant form inhibits the reaction [Cholic Acid results in increased phosphorylation of NR1H4 protein]] which results in decreased expression of ABCG1 mRNA (PMID 30996006)
- [NR1H4 protein mutant form inhibits the reaction [Cholic Acid results in increased phosphorylation of NR1H4 protein]] which results in decreased expression of ABCG5 mRNA (PMID 30996006)
- [NR1H4 protein mutant form inhibits the reaction [Cholic Acid results in increased phosphorylation of NR1H4 protein]] which results in decreased expression of ABCG8 mRNA (PMID 30996006)
- Acetylcysteine inhibits the reaction [[bisphenol A co-treated with Dietary Fats co-treated with Cholesterol co-treated with Cholic Acid] results in increased expression of ACTA2 protein] (PMID 35622622)
- [bisphenol A co-treated with Dietary Fats co-treated with Cholesterol co-treated with Cholic Acid] results in increased expression of ACTA2 protein (PMID 35622622)
- AHR gene mutant form inhibits the reaction [Tetrachlorodibenzodioxin results in decreased secretion of Cholic Acid] (PMID 29452137)
- AHR gene mutant form results in increased abundance of Cholic Acid (PMID 32679164)
- AHR gene mutant form results in increased secretion of Cholic Acid (PMID 32679164)
- Cholic Acid results in increased activity of and results in increased phosphorylation of AKT1 protein (PMID 27151938)
- Diethylnitrosamine inhibits the reaction [Cholic Acid results in increased activity of and results in increased phosphorylation of AKT1 protein] (PMID 27151938)
- [NR1H4 protein mutant form inhibits the reaction [Cholic Acid results in increased phosphorylation of NR1H4 protein]] which results in decreased expression of ATP8B1 mRNA (PMID 30996006)
- Acetylcysteine inhibits the reaction [[bisphenol A co-treated with Dietary Fats co-treated with Cholesterol co-treated with Cholic Acid] results in increased cleavage of CASP3 protein] (PMID 35622622)
- [bisphenol A co-treated with Dietary Fats co-treated with Cholesterol co-treated with Cholic Acid] results in increased cleavage of CASP3 protein (PMID 35622622)
- Cholic Acid inhibits the reaction [Diethylnitrosamine results in increased cleavage of CASP3 protein] (PMID 27151938)
- [Diethylnitrosamine co-treated with Cholic Acid] results in increased expression of CCND1 protein (PMID 27151938)
- Acetylcysteine inhibits the reaction [[bisphenol A co-treated with Dietary Fats co-treated with Cholesterol co-treated with Cholic Acid] results in increased expression of CD36 protein] (PMID 35622622)
- [bisphenol A co-treated with Dietary Fats co-treated with Cholesterol co-treated with Cholic Acid] results in increased expression of CD36 protein (PMID 35622622)
- [Diethylnitrosamine co-treated with Cholic Acid] results in decreased expression of CDKN1A protein (PMID 27151938)
- [Cholic Acid binds to and results in increased activity of NR1H4 protein] which results in decreased expression of CYP7A1 mRNA (PMID 22540009)
- Acetylcysteine inhibits the reaction [[bisphenol A co-treated with Dietary Fats co-treated with Cholesterol co-treated with Cholic Acid] results in increased expression of DDIT3 protein] (PMID 35622622)
- [bisphenol A co-treated with Dietary Fats co-treated with Cholesterol co-treated with Cholic Acid] results in increased expression of DDIT3 protein (PMID 35622622)
- HSD11B1 gene mutant form results in increased abundance of Cholic Acid (PMID 25061560)
- [Diethylnitrosamine co-treated with Cholic Acid] results in increased expression of IL1B mRNA (PMID 27151938)
- IL1B protein inhibits the reaction [Cholic Acid results in increased expression of NR0B2 mRNA] (PMID 12072388)
- NR1H4 protein promotes the reaction [Cholic Acid results in increased expression of LRP2 protein] (PMID 15375181)
- [Diethylnitrosamine co-treated with Cholic Acid] results in increased activity of and results in increased phosphorylation of MAPK1 protein (PMID 27151938)
- [Diethylnitrosamine co-treated with Cholic Acid] results in increased activity of and results in increased phosphorylation of MAPK3 protein (PMID 27151938)
- Cholic Acid promotes the reaction [Diethylnitrosamine results in increased phosphorylation of NFKBIA protein] (PMID 27151938)
- [Cholic Acid binds to and results in increased activity of NR1H4 protein] which results in increased expression of NR0B2 mRNA (PMID 22540009)
- Cholic Acid binds to and results in increased activity of NR1H4 protein (PMID 15375181)
- [Cholic Acid binds to and results in increased activity of NR1H4 protein] which results in decreased expression of SLC10A1 mRNA (PMID 22540009)
- [Cholic Acid binds to and results in increased activity of NR1H4 protein] which results in increased expression of SCARB1 mRNA (PMID 22540009)
- [Cholic Acid binds to and results in increased activity of NR1H4 protein] which results in increased expression of SLC51B mRNA (PMID 22540009)
- Cholic Acid promotes the reaction [SRC protein binds to NR1H4 protein] (PMID 29968724)
- Cholic Acid results in increased phosphorylation of and results in increased activity of NR1H4 protein (PMID 30996006)
- NR1H4 gene mutant form inhibits the reaction [Cholic Acid results in increased expression of SOD3 mRNA] (PMID 25496033)
- NR1H4 protein mutant form inhibits the reaction [Cholic Acid results in increased phosphorylation of NR1H4 protein] (PMID 30996006)
- [NR1H4 protein mutant form inhibits the reaction [Cholic Acid results in increased phosphorylation of NR1H4 protein]] which results in decreased expression of SCARB1 mRNA (PMID 30996006)
- [Diethylnitrosamine co-treated with Cholic Acid] results in increased expression of PCNA protein (PMID 27151938)
- POR gene mutant form results in decreased abundance of Cholic Acid (PMID 25034404)
- PPARA gene mutant form results in decreased abundance of Cholic Acid (PMID 29175453)
- Cholic Acid promotes the reaction [Diethylnitrosamine results in increased expression of RELA protein] (PMID 27151938)
- SLCO1B2 protein results in increased uptake of Cholic Acid (PMID 20949553)
- Diethylnitrosamine promotes the reaction [Cholic Acid results in increased expression of TNF mRNA] (PMID 27151938)

Effects on cell and tissue processes:
- Cholic Acid inhibits the reaction [Diethylnitrosamine results in increased apoptotic process], in Liver (PMID 27151938)
- Cholic Acid results in increased apoptotic process, in Liver (PMID 27151938)
- Cholic Acid results in decreased autophagosome maturation, in Hepatocytes, Cells, Cultured (PMID 24189133)
- [Chlorpromazine results in increased bile acid and bile salt transport] which results in increased uptake of Cholic Acid, in Liver (PMID 35708773)
- [Cyclosporine affects bile acid and bile salt transport] which results in decreased uptake of Cholic Acid, in Liver (PMID 35708773)
- [Glyburide affects bile acid and bile salt transport] which results in decreased uptake of Cholic Acid, in Liver (PMID 35708773)
- [[Dexamethasone co-treated with Ibuprofen] affects bile acid biosynthetic process] which results in decreased abundance of Cholic Acid, in Liver (PMID 29222744)
- [1-Naphthylisothiocyanate affects bile acid metabolic process] which results in decreased abundance of Cholic Acid, in Liver (PMID 32579994)
- [1-Naphthylisothiocyanate affects bile acid metabolic process] which results in decreased abundance of Cholic Acid, in Bile (PMID 37348807)
- [1-Naphthylisothiocyanate affects bile acid metabolic process] which results in increased abundance of Cholic Acid, in Plasma (PMID 32579994)
- [1-Naphthylisothiocyanate affects bile acid metabolic process] which results in increased abundance of Cholic Acid, in Liver (PMID 37348807)
- [8-epidiosbulbin E acetate affects bile acid metabolic process] which results in increased abundance of Cholic Acid, in Liver (PMID 31626840)
- [Arsenic affects bile acid metabolic process] which results in increased abundance of Cholic Acid, in Feces (PMID 39317010)
- [beta-hexachlorocyclohexane affects bile acid metabolic process] which results in increased abundance of Cholic Acid, in Gallbladder (PMID 28392238)
- [Diclofenac affects bile acid metabolic process] which results in decreased abundance of Cholic Acid, in Liver (PMID 38815664)
- [enilconazole results in increased bile acid metabolic process] which results in increased abundance of Cholic Acid, in Serum (PMID 32814239)
- [Ethanol affects bile acid metabolic process] which results in increased abundance of Cholic Acid, in Liver (PMID 35429548)
- [[Ethinyl Estradiol co-treated with Metformin] affects bile acid metabolic process] which results in increased abundance of Cholic Acid, in Plasma (PMID 34058177)
- [Ibuprofen affects bile acid metabolic process] which results in decreased abundance of Cholic Acid, in Liver (PMID 38815664)
- [Indomethacin affects bile acid metabolic process] which results in decreased abundance of Cholic Acid, in Liver (PMID 38815664)
- obeticholic acid inhibits the reaction [[senecionine affects bile acid metabolic process] which results in increased abundance of Cholic Acid], in Liver (PMID 38703205)
- [senecionine affects bile acid metabolic process] which results in increased abundance of Cholic Acid, in Serum (PMID 38703205)
- [senecionine affects bile acid metabolic process] which results in increased abundance of Cholic Acid, in Liver (PMID 38703205)
- SEW2871 inhibits the reaction [[1-Naphthylisothiocyanate affects bile acid metabolic process] which results in decreased abundance of Cholic Acid], in Liver (PMID 32579994)
- SEW2871 inhibits the reaction [[1-Naphthylisothiocyanate affects bile acid metabolic process] which results in increased abundance of Cholic Acid], in Plasma (PMID 32579994)
- tectorigenin inhibits the reaction [[1-Naphthylisothiocyanate affects bile acid metabolic process] which results in increased abundance of Cholic Acid], in Liver (PMID 37348807)
- [[tris(chloroethyl)phosphate affects bile acid metabolic process] which affects the abundance of Bile Acids and Salts] which results in decreased abundance of Cholic Acid, in Liver (PMID 35780845)
- [[Ethinyl Estradiol co-treated with Metformin] results in decreased bile acid secretion] which results in decreased secretion of Cholic Acid, in Liver (PMID 34058177)
- [Metformin results in increased bile acid secretion] which results in increased secretion of Cholic Acid, in Liver (PMID 34058177)
- [Tetrachlorodibenzodioxin affects bile acid secretion] which results in decreased secretion of Cholic Acid, in Bile (PMID 29452137)
- [1-(2-cyano-3,12-dioxooleana-1,9-dien-28-oyl) imidazole results in increased canalicular bile acid transport] which results in increased abundance of Cholic Acid, in Liver (PMID 32738332)
- [KEAP1 gene mutant form affects canalicular bile acid transport] which results in decreased abundance of Cholic Acid, in Liver (PMID 32738332)
- [[NFE2L2 gene mutant form affects the susceptibility to 1-(2-cyano-3,12-dioxooleana-1,9-dien-28-oyl) imidazole] which affects canalicular bile acid transport] which results in increased abundance of Cholic Acid, in Serum (PMID 32738332)
- [Diethylnitrosamine co-treated with Cholic Acid] results in increased cell population proliferation, in Liver (PMID 27151938)
- Acetylcysteine inhibits the reaction [[[bisphenol A co-treated with Dietary Fats co-treated with Cholesterol co-treated with Cholic Acid] affects cholesterol homeostasis] which results in increased abundance of Cholesterol], in Serum (PMID 35622622)
- Acetylcysteine inhibits the reaction [[[bisphenol A co-treated with Dietary Fats co-treated with Cholesterol co-treated with Cholic Acid] affects cholesterol homeostasis] which results in increased abundance of Cholesterol], in Liver (PMID 35622622)
- [[bisphenol A co-treated with Dietary Fats co-treated with Cholesterol co-treated with Cholic Acid] affects cholesterol homeostasis] which results in increased abundance of Cholesterol, in Liver (PMID 35622622)
- [[bisphenol A co-treated with Dietary Fats co-treated with Cholesterol co-treated with Cholic Acid] affects cholesterol homeostasis] which results in increased abundance of Cholesterol, in Serum (PMID 35622622)
- Cholic Acid results in increased cholesterol homeostasis, in Bile (PMID 30996006)
- Cholic Acid results in increased cholesterol homeostasis, in Feces (PMID 30996006)
- Cholic Acid results in increased cholesterol homeostasis, in Liver (PMID 30996006)
- Cholic Acid results in increased cholesterol homeostasis, in Plasma (PMID 30996006)
- [Cholic Acid results in increased cholesterol homeostasis] which results in decreased abundance of Cholesterol, in Liver (PMID 30996006)
- [Cholic Acid results in increased cholesterol homeostasis] which results in decreased abundance of Cholesterol, in Plasma (PMID 30996006)
- [Cholic Acid results in increased cholesterol homeostasis] which results in increased abundance of Cholesterol, in Bile (PMID 30996006)
- [Cholic Acid results in increased cholesterol homeostasis] which results in increased abundance of Cholesterol, in Feces (PMID 30996006)
- NR1H4 protein promotes the reaction [Cholic Acid results in increased cholesterol homeostasis], in Bile (PMID 30996006)
- NR1H4 protein promotes the reaction [Cholic Acid results in increased cholesterol homeostasis], in Feces (PMID 30996006)
- NR1H4 protein promotes the reaction [Cholic Acid results in increased cholesterol homeostasis], in Liver (PMID 30996006)
- NR1H4 protein promotes the reaction [Cholic Acid results in increased cholesterol homeostasis], in Plasma (PMID 30996006)
- NR1H4 protein promotes the reaction [[Cholic Acid results in increased cholesterol homeostasis] which results in decreased abundance of Cholesterol], in Liver (PMID 30996006)
- NR1H4 protein promotes the reaction [[Cholic Acid results in increased cholesterol homeostasis] which results in decreased abundance of Cholesterol], in Plasma (PMID 30996006)
- NR1H4 protein promotes the reaction [[Cholic Acid results in increased cholesterol homeostasis] which results in increased abundance of Cholesterol], in Bile (PMID 30996006)
- NR1H4 protein promotes the reaction [[Cholic Acid results in increased cholesterol homeostasis] which results in increased abundance of Cholesterol], in Feces (PMID 30996006)
- Acetylcysteine inhibits the reaction [[[bisphenol A co-treated with Dietary Fats co-treated with Cholesterol co-treated with Cholic Acid] affects deoxyguanosine biosynthetic process] which results in increased abundance of 8-Hydroxy-2'-Deoxyguanosine], in Liver (PMID 35622622)
- [[bisphenol A co-treated with Dietary Fats co-treated with Cholesterol co-treated with Cholic Acid] affects deoxyguanosine biosynthetic process] which results in increased abundance of 8-Hydroxy-2'-Deoxyguanosine, in Liver (PMID 35622622)
- Cholic Acid affects the reaction [Acetaminophen results in decreased glutathione biosynthetic process], in Liver (PMID 24007882)
- Acetylcysteine inhibits the reaction [[bisphenol A co-treated with Dietary Fats co-treated with Cholesterol co-treated with Cholic Acid] affects inflammatory response], in Liver (PMID 35622622)
- [bisphenol A co-treated with Dietary Fats co-treated with Cholesterol co-treated with Cholic Acid] affects inflammatory response, in Liver (PMID 35622622)
- [Diethylnitrosamine co-treated with Cholic Acid] results in increased leukocyte migration involved in inflammatory response, in Liver, Lymphocytes (PMID 27151938)
- Acetylcysteine inhibits the reaction [[[bisphenol A co-treated with Dietary Fats co-treated with Cholesterol co-treated with Cholic Acid] affects lipid metabolic process] which results in increased abundance of Lipids], in Liver (PMID 35622622)
- [[bisphenol A co-treated with Dietary Fats co-treated with Cholesterol co-treated with Cholic Acid] affects lipid metabolic process] which results in increased abundance of Lipids, in Liver (PMID 35622622)
- [2-chloroethyl ethyl sulfide affects metabolic process] which results in increased abundance of Cholic Acid, in Plasma (PMID 34534560)
- [[Benzo(a)pyrene co-treated with 4-(N-methyl-N-nitrosamino)-1-(3-pyridyl)-1-butanone] affects metabolic process] which affects the abundance of Cholic Acid, in Feces (PMID 33939976)
- Cholic Acid results in increased necrotic cell death, in Liver (PMID 27151938)
- [Diethylnitrosamine co-treated with Cholic Acid] results in increased necrotic cell death, in Liver (PMID 27151938)
- Acetylcysteine inhibits the reaction [[[bisphenol A co-treated with Dietary Fats co-treated with Cholesterol co-treated with Cholic Acid] affects positive regulation of insulin secretion] which results in increased abundance of Insulin], in Serum (PMID 35622622)
- [[bisphenol A co-treated with Dietary Fats co-treated with Cholesterol co-treated with Cholic Acid] affects positive regulation of insulin secretion] which results in increased abundance of Insulin, in Serum (PMID 35622622)
- [Dextran Sulfate affects regulation of bile acid metabolic process] which results in decreased abundance of Cholic Acid, in Feces (PMID 27580383)
- [[Dietary Fats co-treated with Streptozocin] results in decreased regulation of bile acid metabolic process] which results in decreased abundance of Cholic Acid, in Liver (PMID 29382564)
- [Dietary Fats results in decreased regulation of bile acid metabolic process] which results in decreased abundance of Cholic Acid, in Liver (PMID 29382564)
- [Methamphetamine results in decreased regulation of bile acid metabolic process] which results in decreased abundance of Cholic Acid, in Cecum (PMID 35688268)
- [obeticholic acid results in decreased regulation of bile acid metabolic process] which results in decreased abundance of Cholic Acid, in Cecum (PMID 35688268)
- [diosbulbin B results in increased response to chemical] which results in increased abundance of Cholic Acid, in Plasma (PMID 32148032)
- [diosbulbin B results in increased response to chemical] which results in increased abundance of Cholic Acid, in Liver (PMID 32148032)
